# ABC transporter superfamily, ABCB
Organism: Homo sapiens
Source: UniProt family, family

Members (11):
1. ABCB1, ABCB10, ABCB11, ABCB4, ABCB5, ABCB6, ABCB7, ABCB8, ABCB9, TAP1, TAP2